MNXR202196: reaction in the MetaNetX namespace

Reaction: diphosphate + a (3R)-3-isocyanyl-fatty acyl-AMP = a (3R)-3-isocyanyl-fatty acid + ATP
Not balanced or not checked.
Compounds:
- diphosphate (MNXM11; chebi:33019), HO7P2, charge -3, SMILES [H]OP(=O)([O-])OP(=O)([O-])[O-]
- a (3R)-3-isocyanyl-fatty acyl-AMP (MNXM1561230; chebi:194104), C14H15N6O8P*, charge -1, SMILES [*][C@H](CC(=O)OP(=O)([O-])OC[C@H]1O[C@@H](N2C=NC3=C2N=CN=C3N)[C@H](O)[C@@H]1O)[N+]#[C-]
- a (3R)-3-isocyanyl-fatty acid (MNXM1561206; chebi:193084), C4H3NO2*, charge -1, SMILES [*][C@H](CC(=O)[O-])[N+]#[C-]
- ATP (MNXM3; chebi:30616), C10H12N5O13P3, charge -4, SMILES NC1=NC=NC2=C1N=CN2[C@@H]1O[C@H](COP(=O)([O-])OP(=O)([O-])OP(=O)([O-])[O-])[C@@H](O)[C@H]1O

The same reaction in each source database:
- Rhea 74967: a (3R)-3-isocyanyl-fatty acid + ATP + H(+) = a (3R)-3-isocyanyl-fatty acyl-AMP + diphosphate
